A KEGG ortholog group

## Reactions catalysed
Histidyltryptophyldiketopiperazine + Dimethylallyl diphosphate <=> Roquefortine D + Diphosphate (R12437)
Dehydrohistidyltryptophyldiketopiperazine + Dimethylallyl diphosphate <=> Roquefortine C + Diphosphate (R12439)

## Pathways
Staurosporine biosynthesis (map00404)
Biosynthesis of secondary metabolites (map01110)

## Functional classification
KEGG Orthology (KO) > Brite Hierarchies > Protein families: metabolism > Prenyltransferases
Prenyltransferases > Compound prenylation > Indole prenyltransferase

The ortholog described above: roquefortine prenyltransferase
KEGG ortholog K23889
Symbol: ROQD
EC: 2.5.1.-

## References
Ali H et al. A branched biosynthetic pathway is involved in production of roquefortine and related compounds in Penicillium chrysogenum. PLoS One 8:e65328 (2013) PMID:23776469
